Pathway: UMP biosynthesis via de novo pathway
Organism: Staphylococcus aureus (strain Mu50 / ATCC 700699)

Class: Pyrimidine metabolism

Sub-pathway: (S)-dihydroorotate from bicarbonate
Step 1 of 3: Carbamoyl phosphate synthase small chain, gene carA (SAV1202), UniProt P63729, EC 6.3.5.5
  hydrogencarbonate + L-glutamine + 2 ATP + H2O = carbamoyl phosphate + L-glutamate + 2 ADP + phosphate + 2 H(+) [RHEA:18633]
  L-glutamine + H2O = L-glutamate + NH4(+) [RHEA:15889]
  Function: Small subunit of the glutamine-dependent carbamoyl phosphate synthetase (CPSase). CPSase catalyzes the formation of carbamoyl phosphate from the ammonia moiety of glutamine, carbonate, and phosphate donated by ATP, constituting the first step of 2 biosynthetic pathways, one leading to arginine and/or urea and the other to pyrimidine nucleotides. The small subunit (glutamine amidotransferase) binds and cleaves glutamine to supply the large subunit with the substrate ammonia.
  Evidence for the pathway: by sequence model
Step 1 of 3: Carbamoyl phosphate synthase large chain, gene carB (SAV1203), UniProt P63739, EC 6.3.4.16, 6.3.5.5
  hydrogencarbonate + L-glutamine + 2 ATP + H2O = carbamoyl phosphate + L-glutamate + 2 ADP + phosphate + 2 H(+) [RHEA:18633]
  hydrogencarbonate + NH4(+) + 2 ATP = carbamoyl phosphate + 2 ADP + phosphate + 2 H(+) [RHEA:18029]
  Cofactors: Mg(2+), Mn(2+)
  Evidence for the pathway: by sequence model
Step 2 of 3: Aspartate carbamoyltransferase catalytic subunit, gene pyrB (SAV1200), UniProt P65617, EC 2.1.3.2
  carbamoyl phosphate + L-aspartate = N-carbamoyl-L-aspartate + phosphate + H(+) [RHEA:20013]
  Function: Catalyzes the condensation of carbamoyl phosphate and aspartate to form carbamoyl aspartate and inorganic phosphate, the committed step in the de novo pyrimidine nucleotide biosynthesis pathway.
  Evidence for the pathway: by sequence model
Step 3 of 3: Dihydroorotase, gene pyrC (SAV1201), UniProt P65905, EC 3.5.2.3
  (S)-dihydroorotate + H2O = N-carbamoyl-L-aspartate + H(+) [RHEA:24296]
  Cofactors: Zn(2+)
  Function: Catalyzes the reversible cyclization of carbamoyl aspartate to dihydroorotate.
  Evidence for the pathway: by sequence model

Sub-pathway: UMP from orotate
Step 1 of 2: Orotate phosphoribosyltransferase, gene pyrE (SAV1205), UniProt P65916, EC 2.4.2.10
  orotidine 5'-phosphate + diphosphate = orotate + 5-phospho-alpha-D-ribose 1-diphosphate [RHEA:10380]
  Cofactors: Mg(2+)
  Evidence for the pathway: by sequence model
Step 2 of 2: Orotidine 5'-phosphate decarboxylase, gene pyrF (SAV1204), UniProt P65595, EC 4.1.1.23
  orotidine 5'-phosphate + H(+) = UMP + CO2 [RHEA:11596]
  Function: Catalyzes the decarboxylation of orotidine 5'-monophosphate (OMP) to uridine 5'-monophosphate (UMP).
  Evidence for the pathway: by sequence model
